Organism: Homo sapiens
Source: CollecTRI2
Regulator class: candidate transcription cofactor
Content: signed links from curated resources and from text mining of abstracts (ExTRI2); counts in brackets are statements of an increase or a decrease

Activated targets (11):
- BRCA1 (BRCA1 DNA repair associated): ExTRI2; PMID 29156836
- CD44 (CD44 molecule (IN blood group)): ExTRI2; PMID 31251822
- CDH1 (cadherin 1): ExTRI2; PMID 29348886
- CDH2 (cadherin 2): ExTRI2; PMID 24969324
- FOS (Fos proto-oncogene, AP-1 transcription factor subunit): ExTRI2; PMID 9421421
- JAK2 (Janus kinase 2): ExTRI2; PMID 30993511
- MAPK9 (mitogen-activated protein kinase 9): ExTRI2; PMID 10875892
- PROM1 (prominin 1): ExTRI2; PMID 31251822
- PTEN (phosphatase and tensin homolog): ExTRI2 (2 up, 0 down); PMID 19652529, 19597351, 23318459, 19345329
- STAT1 (signal transducer and activator of transcription 1): ExTRI2 (3 up, 0 down); PMID 30993511
- YAP1 (Yes1 associated transcriptional regulator): ExTRI2; PMID 35723276

Repressed targets (11):
- CCND1 (cyclin D1): ExTRI2; PMID 24792491
- FN1 (fibronectin 1): ExTRI2; PMID 29348886
- ITGB1 (integrin subunit beta 1): ExTRI2; PMID 31395336
- CDKN1B (cyclin dependent kinase inhibitor 1B): ExTRI2; PMID 10801074
- VIM (vimentin): ExTRI2; PMID 29348886
- SNAI2 (snail family transcriptional repressor 2): ExTRI2; PMID 29348886, 31681835
- AKT1 (AKT serine/threonine kinase 1): ExTRI2 (0 up, 2 down); PMID 31395336, 19652529, 12520087
- PTK2 (protein tyrosine kinase 2): ExTRI2; PMID 31395336
- TERT (telomerase reverse transcriptase): GOA
- MMP2 (matrix metallopeptidase 2): ExTRI2; PMID 22790444
- PLAU (plasminogen activator, urokinase): ExTRI2; PMID 19497102

Targets with no sign in the literature, given a positive sign by the database's default rules (4):
- SHB (SH2 domain containing adaptor protein B): ExTRI2; PMID 12776987, 12520087
- SNAI1 (snail family transcriptional repressor 1): ExTRI2; PMID 31681835
- MIR2053 (microRNA 2053): ExTRI2; PMID 31894485
- CTTN (cortactin): ExTRI2; PMID 7557381

Regulator: FRK (fyn related Src family tyrosine kinase)
